Organism: Thioalkalivibrio sulfidiphilus (strain HL-EbGR7)

Member: Glycogen synthase, gene glgA (Tgr7_0874), UniProt B8GNA4, EC 2.4.1.21
  [(1->4)-alpha-D-glucosyl](n) + ADP-alpha-D-glucose = [(1->4)-alpha-D-glucosyl](n+1) + ADP + H(+) [RHEA:18189]
  Evidence for the pathway: by sequence model

Pathway: glycogen biosynthesis (glycan biosynthesis) in Thioalkalivibrio sulfidiphilus (strain HL-EbGR7).
